AUH, AU RNA binding protein/enoyl-CoA hydratase (Macaca mulatta)
============================================================

Lipid-related gene in the LIPID MAPS Proteome Database (LMP013857). Gene ID 704542. UniProt F7APJ9.

Alternate names: methylglutaconyl-CoA hydratase, mitochondrial; AU RNA binding protein/enoyl-Coenzyme A hydratase;
Map Location: chromosome:15
Similarity: Belongs to the enoyl-CoA hydratase/isomerase family.
KEGG pathways: Leucine degradation, leucine => acetoacetate + acetyl-CoA; Metabolic pathways; Valine, leucine and isoleucine degradation
GO function: enoyl-CoA hydratase activity (IEA); methylglutaconyl-CoA hydratase activity (IEA); mRNA 3'-UTR binding (IEA)
Domains: ClpP/crotonase-like domain; Crontonase, C-terminal; Crotonase_core_superfam; Enoyl-CoA hydratase/isomerase, conserved site